TLCD3B (Homo sapiens): relations recorded in Comparative Toxicogenomics Database

TLCD3B is affected by 17beta-estradiol [PMID 31614463]; Lactic Acid [PMID 30851411]; N-Nitrosopyrrolidine [PMID 32234424]; Resveratrol [PMID 23557933]; cyclosporin A [PMID 27989131]; ethylparaben [PMID 37690743]; paracetamol [PMID 22230336, 33387578]; sodium arsenite [PMID 34032870]; valproic acid [PMID 25979313, 29154799].